Ddx6 (MGI:MGI:104976)
Organism: Mus musculus
Type: Gene Ontology causal activity model

Annotated activities:
- Ddx6 acts causally upstream of or within negative regulation of neuron differentiation (occurs in cerebral cortex) [PMID 25456498]
- Ddx6 acts causally upstream of or within P-body assembly [PMID 20826699]
- Ddx6 acts causally upstream of or within stem cell population maintenance (occurs in cerebral cortex) [PMID 25456498]
Other statements:
- Ddx6 (located in P-body) [GO_REF:0000008]
- Ddx6 (located in cytoplasm) [PMID 20014101]
- Ddx6 (part of RISC complex) [GO_REF:0000008]